C2b-C2b:*-*:C2c+C8y-C2c+C8y; C2c-C2c:*-*:C2b+C5a+C8y-C2b+C5a+C8y
KEGG reaction class RC01175 (atom-type changes at the reaction centre, the different atoms and the matched atoms)

## Substrate-product pairs
(E)-2-(2-Furyl)-3-(5-nitro-2-furyl)acrylamide / (Z)-2-(2-Furyl)-3-(5-nitro-2-furyl)acrylamide

## Reactions
(E)-2-(2-Furyl)-3-(5-nitro-2-furyl)acrylamide <=> (Z)-2-(2-Furyl)-3-(5-nitro-2-furyl)acrylamide (R04538)
